Reaction: Ascorbate radical + Ferrocytochrome b5 = Ferricytochrome b5 + L-ascorbate
Not balanced or not checked.
Compounds:
- Ascorbate radical (MNXM1106980; seedM:cpd00766)
- Ferrocytochrome b5 (MNXM726619; seedM:cpd11797)
- Ferricytochrome b5 (MNXM726600; seedM:cpd11795)
- L-ascorbate (MNXM727871; chebi:38290), C6H7O6, charge -1, SMILES O=C1O[C@H]([C@@H](O)CO)C([O-])=C1O

The same reaction in each source database:
- ModelSEED: L-Ascorbate + Ferricytochrome b5 = Ascorbate radical + Ferrocytochrome b5

Names: L-Ascorbate:ferricytochrome-b5 oxidoreductase; R03147
EC numbers: 1.10.2.1 (Deleted entry)
Source identifiers: ModelSEED rxn06324
MetaNetX MNXR151816
